Bbs12: innate immunity interactions
Curated in InnateDB. Organism: Mus musculus.

Stat4 interacts with Bbs12 (transcriptional regulation; Bbs12 dna). chromatin immunoprecipitation array, CD4-positive helper T cell, PMID 19710469